Organism: Escherichia coli K-12 MG1655
Source: RegulonDB 14.5
Location: 1266924-1269019, forward strand
Promoter sequences: the transcription start is the capital letter

Genes in order:
1. ychQ (b1213): SirB family protein YchQ
2. ychA (b1214): transglutaminase-like/TPR repeat-containing protein
3. kdsA (b1215): 3-deoxy-D-manno-octulosonate 8-phosphate synthase

Transcription units:
- ychQ, ychA, kdsA, from promoter ychQp (sigma70), start -25 from ychQ, sequence catttatcctcgcggggtatcatgacgtcgaaacctgccgtgactatggtgataacgagcGcgtaacgctcggccgctatt; ends at a mapped terminator. Strong evidence, PMID 7543480.
- kdsA, from promoter kdsAp (sigma70), start -311 from kdsA, sequence aatatcagcccgtcggcggaactgttttatgaagaccttgatgaagctgataacattgagGtaatccgcaaattgctggat; ends at a mapped terminator. Weak evidence, PMID 7543480.

Operon: ychQA-kdsA
